# H2O (part 5 of 15)
KEGG compound C00001

## Reactions
- 5-(4-Acetoxybut-1-ynyl)-2,2'-bithiophene + H2O <=> 5-(4-Hydroxybut-1-ynyl)-2,2'-bithiophene + Acetate (R04490, EC 3.1.1.54)
- 4,4-Dimethyl-5alpha-cholest-7-en-3beta-ol + 2 Ferrocytochrome b5 + Oxygen + 2 H+ <=> 4alpha-Hydroxymethyl-4beta-methyl-5alpha-cholest-7-en-3beta-ol + 2 Ferricytochrome b5 + H2O (R04501, EC 1.14.18.9)
- Protein alpha-D-glucosyl-1,2-beta-D-galactosyl-L-hydroxylysine + H2O <=> D-Glucose + Protein beta-D-galactosyl-L-hydroxylysine (R04503, EC 3.2.1.107)
- 3alpha,7alpha-Dihydroxy-5beta-cholestan-26-al + NAD+ + H2O <=> 3alpha,7alpha-Dihydroxy-5beta-cholestanate + NADH + H+ (R04506, EC 1.2.1.3)
- 3-D-Glucuronosyl-N2,6-disulfo-beta-D-glucosamine + H2O <=> N,6-O-Disulfo-D-glucosamine + D-Glucuronate (R04512, EC 3.2.1.56)
- Phosphatidylinositol-3,4,5-trisphosphate + H2O <=> 1-Phosphatidyl-D-myo-inositol 4,5-bisphosphate + Orthophosphate (R04513, EC 3.1.3.67)
- (4R,5S)-4,5,6-Trihydroxy-2,3-dioxohexanoate + H2O <=> L-Xylonate + CO2 (R04515, EC 4.1.1.-)
- 1-Methyl-4-phenyl-1,2,3,6-tetrahydropyridine + NADPH + H+ + Oxygen <=> 1-Methyl-4-phenyl-1,2,3,6-tetrahydropyridine N-oxide + NADP+ + H2O (R04523, EC 1.14.13.8)
- 3-Hydroxy-2-methylpyridine-4,5-dicarboxylate + NADH + H+ <=> 2-Methyl-3-hydroxy-5-formylpyridine-4-carboxylate + H2O + NAD+ (R04524, EC 1.2.1.100)
- 5-(3,4-Diacetoxybut-1-ynyl)-2,2'-bithiophene + H2O <=> 5-(3-Hydroxy-4-acetoxybut-1-ynyl)-2,2'-bithiophene + Acetate (R04525, EC 3.1.1.66)
- Peptide beta-D-galactosyl-(1->3)-N-acetyl-alpha-D-galactosaminyl-L-serine + H2O <=> beta-D-Galactosyl-(1->3)-N-acetyl-D-galactosamine + [Protein]-L-serine (R04527, EC 3.2.1.97)
- (3R)-3-Hydroxydecanoyl-[acyl-carrier protein] <=> trans-Dec-2-enoyl-[acp] + H2O (R04535, EC 2.3.1.85, 2.3.1.86)
- (3R)-3-Hydroxyoctanoyl-[acyl-carrier protein] <=> trans-Oct-2-enoyl-[acp] + H2O (R04537, EC 2.3.1.85, 2.3.1.86)
- [Hydroxymethylglutaryl-CoA reductase (NADPH)] phosphate + H2O <=> [Hydroxymethylglutaryl-CoA reductase (NADPH)] + Orthophosphate (R04542, EC 3.1.3.47)
- (3R)-3-Hydroxypalmitoyl-[acyl-carrier protein] <=> trans-Hexadec-2-enoyl-[acp] + H2O (R04544, EC 2.3.1.85, 2.3.1.86)
- UDP-2,3-bis(3-hydroxytetradecanoyl)glucosamine + H2O <=> UMP + Lipid X (R04549, EC 3.6.1.54)
- (3R)-3-Hydroxytetradecanoyl-[acyl-carrier protein] <=> trans-Tetradec-2-enoyl-[acp] + H2O (R04568, EC 2.3.1.85, 2.3.1.86)
- 1-Alkyl-2-acylglycerophosphoethanolamine + 2 Ferrocytochrome b5 + Oxygen + 2 H+ <=> O-1-Alk-1-enyl-2-acyl-sn-glycero-3-phosphoethanolamine + 2 Ferricytochrome b5 + 2 H2O (R04571, EC 1.14.19.77)
- N-Acetyl-D-galactosaminyl-(N-acetylneuraminyl)-D-galactosyl-D-glucosylceramide + H2O <=> GM3 + N-Acetyl-D-galactosamine (R04586, EC 3.2.1.52)
- UDP-3-O-(3-hydroxytetradecanoyl)-N-acetylglucosamine + H2O <=> UDP-3-O-(3-hydroxytetradecanoyl)-D-glucosamine + Acetate (R04587, EC 3.5.1.108)
- 3-Hydroxy-4-hydroxymethyl-2-methylpyridine-5-carboxylate <=> 5-Pyridoxolactone + H2O (R04593)
- N1-(5-Phospho-alpha-D-ribosyl)-5,6-dimethylbenzimidazole + H2O <=> alpha-Ribazole + Orthophosphate (R04594, EC 3.1.3.73)
- Juvenile hormone II + H2O <=> Juvenile hormone II acid + Methanol (R04608, EC 3.1.1.59)
- (5Z,9E,14Z)-(8xi,11R,12S)-11,12-Epoxy-8-hydroxyicosa-5,9,14-trienoic acid + H2O <=> (5Z,9E,14Z)-(8xi,11xi,12S)-8,11,12-Trihydroxyicosa-5,9,14-trienoate (R04609, EC 3.3.2.7)
- UDPMurNAc(oyl-L-Ala-D-gamma-Glu-L-Lys-D-Ala-D-Ala) + H2O <=> UDP-N-acetylmuramoyl-L-alanyl-D-glutamyl-L-lysyl-D-alanine + D-Alanine (R04611, EC 3.4.17.8)
- 7,8-Dihydroneopterin 3'-triphosphate + 3 H2O <=> 7,8-Dihydroneopterin + 3 Orthophosphate (R04620, EC 3.1.3.1)
- 7,8-Dihydroneopterin + Orthophosphate <=> Dihydroneopterin phosphate + H2O (R04621, EC 3.6.1.-)
- D-Galactosyl-N-acetyl-D-galactosaminyl-(N-acetylneuraminyl)-D-galactosyl-D-glucosylceramide + H2O <=> N-Acetyl-D-galactosaminyl-(N-acetylneuraminyl)-D-galactosyl-D-glucosylceramide + D-Galactose (R04633, EC 3.2.1.23)
- N-Acetyl-D-galactosaminyl-(N-acetylneuraminyl)-D-galactosyl-D-glucosylceramide + H2O <=> GA2 + N-Acetylneuraminate (R04634, EC 3.2.1.18)
- 7,8-Dihydroneopterin 3'-triphosphate + H2O <=> Dihydroneopterin phosphate + Diphosphate (R04638, EC 3.6.1.67)
- 7,8-Dihydroneopterin 3'-triphosphate + H2O <=> 2,5-Diamino-6-(5'-triphosphoryl-3',4'-trihydroxy-2'-oxopentyl)-amino-4-oxopyrimidine (R04639, EC 3.5.4.16)
- 1-(4-Amino-2-methylpyrimid-5-ylmethyl)-3-(beta-hydroxyethyl)-2-methylpyridinium bromide + H2O <=> 1-(4-Hydroxy-2-methylpyrimid-5-ylmethyl)-3-(beta-hydroxyethyl)-2-methylpyridinium bromide + Ammonia (R04641, EC 3.5.4.20)
- D-Galactosyl-N-acetyl-D-galactosaminyl-(N-acetylneuraminyl)-D-galactosyl-D-glucosylceramide + N-Acetylneuraminate <=> N-Acetylneuraminyl-D-galactosyl-N-acetyl-D-galactosaminyl-(N-acetylneuraminyl)-D-galactosyl-D-glucosylceramide + H2O (R04650, EC 3.2.1.18)
- (R)-3-Ureidoisobutyrate + H2O <=> (R)-3-Amino-2-methylpropanoate + CO2 + Ammonia (R04666, EC 3.5.1.6)
- N-Methylhistamine + H2O + Oxygen <=> Methylimidazole acetaldehyde + Ammonia + Hydrogen peroxide (R04674, EC 1.4.3.22, 1.4.3.4)
- 17alpha-Hydroxypregnenolone + [Reduced NADPH---hemoprotein reductase] + Oxygen <=> 17alpha,21-Dihydroxypregnenolone + [Oxidized NADPH---hemoprotein reductase] + H2O (R04675, EC 1.14.14.16)
- 17alpha,20alpha-Dihydroxycholesterol + 2 Oxygen + 4 H+ + 4 Reduced adrenal ferredoxin <=> 17alpha-Hydroxypregnenolone + 4-Methylpentanal + 3 H2O + 4 Oxidized adrenal ferredoxin (R04676, EC 1.14.15.6)
- (2R,5S)-2,5-Diaminohexanoate + H2O + NAD+ <=> 2-Amino-5-oxohexanoate + Ammonia + NADH + H+ (R04687, EC 1.4.1.12)
- (2R,5S)-2,5-Diaminohexanoate + H2O + NADP+ <=> 2-Amino-5-oxohexanoate + Ammonia + NADPH + H+ (R04688, EC 1.4.1.12)
- (S)-Cheilanthifoline + [Reduced NADPH---hemoprotein reductase] + Oxygen <=> Stylopine + [Oxidized NADPH---hemoprotein reductase] + 2 H2O (R04690, EC 1.14.19.64)
- (S)-N-Methylcoclaurine + Oxygen + Reduced acceptor <=> 3'-Hydroxy-N-methyl-(S)-coclaurine + H2O + Acceptor (R04693, EC 1.14.18.1)
- (S)-N-Methylcoclaurine + (R)-N-Methylcoclaurine + [Reduced NADPH---hemoprotein reductase] + Oxygen <=> Berbamunine + [Oxidized NADPH---hemoprotein reductase] + 2 H2O (R04694, EC 1.14.19.66)
- (R)-Reticuline + [Reduced NADPH---hemoprotein reductase] + Oxygen <=> Salutaridine + [Oxidized NADPH---hemoprotein reductase] + 2 H2O (R04696, EC 1.14.19.67)
- Protopine + [Reduced NADPH---hemoprotein reductase] + Oxygen <=> 6-Hydroxyprotopine + [Oxidized NADPH---hemoprotein reductase] + H2O (R04699, EC 1.14.14.98)
- (S)-cis-N-Methylstylopine + [Reduced NADPH---hemoprotein reductase] + Oxygen <=> Protopine + [Oxidized NADPH---hemoprotein reductase] + H2O (R04700, EC 1.14.14.97)
- 6-Hydroxyprotopine <=> Dihydrosanguinarine + 2 H2O (R04701)
- Dihydrosanguinarine + [Reduced NADPH---hemoprotein reductase] + Oxygen <=> 10-Hydroxydihydrosanguinarine + [Oxidized NADPH---hemoprotein reductase] + H2O (R04702, EC 1.14.14.100)
- Dihydrochelirubine + [Reduced NADPH---hemoprotein reductase] + Oxygen <=> 12-Hydroxydihydrochelirubine + [Oxidized NADPH---hemoprotein reductase] + H2O (R04708, EC 1.14.14.101)
- N-Acetylarylalkylamine + H2O <=> Arylalkylamine + Acetate (R04727, EC 3.5.1.76)
- Phaseollidin hydrate <=> Phaseollidin + H2O (R04728, EC 4.2.1.97)
- 5-Aminoimidazole + H2O <=> Imidazolone + Ammonia (R04731, EC 3.5.4.8)
- 4a-Hydroxytetrahydrobiopterin <=> Dihydrobiopterin + H2O (R04734, EC 4.2.1.96)
- (S)-3-Hydroxyhexadecanoyl-CoA <=> trans-Hexadec-2-enoyl-CoA + H2O (R04738, EC 4.2.1.17, 4.2.1.74)
- (S)-3-Hydroxytetradecanoyl-CoA <=> trans-Tetradec-2-enoyl-CoA + H2O (R04740, EC 4.2.1.17, 4.2.1.74)
- (S)-Hydroxydecanoyl-CoA <=> trans-Dec-2-enoyl-CoA + H2O (R04744, EC 4.2.1.17, 4.2.1.74)
- (S)-3-Hydroxyoctanoyl-CoA <=> trans-Oct-2-enoyl-CoA + H2O (R04746, EC 4.2.1.17, 4.2.1.74)
- (S)-Hydroxyhexanoyl-CoA <=> trans-Hex-2-enoyl-CoA + H2O (R04749, EC 4.2.1.17, 4.2.1.74)
- 19-Hydroxyandrost-4-ene-3,17-dione + [Reduced NADPH---hemoprotein reductase] + Oxygen <=> 19-Oxoandrost-4-ene-3,17-dione + [Oxidized NADPH---hemoprotein reductase] + 2 H2O (R04759, EC 1.14.14.14)
- 19-Hydroxytestosterone + [Reduced NADPH---hemoprotein reductase] + Oxygen <=> 19-Oxotestosterone + [Oxidized NADPH---hemoprotein reductase] + 2 H2O (R04761, EC 1.14.14.14)
- L-Selenomethionine + H2O <=> Methaneselenol + Ammonia + 2-Oxobutanoate (R04770, EC 4.4.1.1, 4.4.1.11)
- ATP + L-Selenomethionine + H2O <=> Orthophosphate + Diphosphate + Se-Adenosylselenomethionine (R04771, EC 2.5.1.6)
- beta-D-Fructose 1,6-bisphosphate + H2O <=> beta-D-Fructose 6-phosphate + Orthophosphate (R04780, EC 3.1.3.11)
- 4-Carboxy-4-hydroxy-2-oxoadipate <=> 4-Carboxy-2-oxo-3-hexenedioate + H2O (R04781, EC 4.2.1.80)
- 3-Ketolactose + H2O <=> 3-Keto-beta-D-galactose + beta-D-Glucose (R04783, EC 3.2.1.23)
- (4R,5S)-4,5,6-Trihydroxy-2,3-dioxohexanoate + H2O <=> L-Lyxonate + CO2 (R04784, EC 4.1.1.-)
- Dehydroascorbate + H2O <=> (4R,5S)-4,5,6-Trihydroxy-2,3-dioxohexanoate (R04785, EC 3.1.1.17)
- 5-Cholestene + Oxygen + NADPH + H+ <=> 5,6beta-Epoxy-5beta-cholestane + NADP+ + H2O (R04789, EC 1.14.13.-)
- 5-Cholestene + NADPH + Oxygen + H+ <=> 5,6alpha-Epoxy-5alpha-cholestane + NADP+ + H2O (R04790, EC 1.14.13.-)
- 5,6beta-Epoxy-5beta-cholestane + H2O <=> 5alpha-Cholestan-5alpha,6beta-diol (R04791, EC 3.3.2.-)
- Cholesterol-5beta,6beta-epoxide + H2O <=> 3beta,5alpha,6beta-Cholestanetriol (R04792, EC 3.3.2.11)
- 5,6alpha-Epoxy-5alpha-cholestane + H2O <=> 5alpha-Cholestan-5alpha,6beta-diol (R04794, EC 3.3.2.-)
- all-trans-zeta-Carotene + Reduced acceptor + Oxygen <=> all-trans-Neurosporene + 2 H2O + Acceptor (R04798, EC 1.3.5.6, 1.3.99.26)
- all-trans-zeta-Carotene + 2 Oxygen + 2 Reduced acceptor <=> Lycopene + 4 H2O + 2 Acceptor (R04799)
- all-trans-Neurosporene + Reduced acceptor + Oxygen <=> Lycopene + Acceptor + 2 H2O (R04800, EC 1.3.5.6, 1.3.99.26)
- beta-Zeacarotene + Oxygen + Reduced acceptor <=> gamma-Carotene + 2 H2O + Acceptor (R04803)
- 3alpha,7alpha-Dihydroxy-5beta-cholestane + Oxygen + 2 H+ + 2 Reduced adrenal ferredoxin <=> 3alpha,7alpha,26-Trihydroxy-5beta-cholestane + H2O + 2 Oxidized adrenal ferredoxin (R04806, EC 1.14.15.15)
- 3alpha,7alpha,12alpha-Trihydroxy-5beta-cholestane + Oxygen + 2 H+ + 2 Reduced adrenal ferredoxin <=> 3alpha,7alpha,12alpha,26-Tetrahydroxy-5beta-cholestane + H2O + 2 Oxidized adrenal ferredoxin (R04807, EC 1.14.15.15)
- (24E)-3alpha,7alpha-Dihydroxy-5beta-cholest-24-enoyl-CoA + H2O <=> (24R,25R)-3alpha,7alpha,24-Trihydroxy-5beta-cholestanoyl-CoA (R04809, EC 4.2.1.107)
- (24R,25R)-3alpha,7alpha,12alpha,24-Tetrahydroxy-5beta-cholestanoyl-CoA <=> (24E)-3alpha,7alpha,12alpha-Trihydroxy-5beta-cholest-24-enoyl-CoA + H2O (R04813, EC 4.2.1.107)
- 7alpha-Hydroxycholest-4-en-3-one + [Reduced NADPH---hemoprotein reductase] + Oxygen <=> 4-Cholesten-7alpha,12alpha-diol-3-one + [Oxidized NADPH---hemoprotein reductase] + H2O (R04826, EC 1.14.14.139)
- 17alpha,21-Dihydroxypregnenolone + 2 Reduced ferredoxin + Oxygen + 2 H+ <=> 11beta,17alpha,21-Trihydroxypregnenolone + 2 Oxidized ferredoxin + H2O (R04850, EC 1.14.15.4)
- 21-Deoxycortisol + [Oxidized NADPH---hemoprotein reductase] + H2O <=> 11beta-Hydroxyprogesterone + [Reduced NADPH---hemoprotein reductase] + Oxygen (R04852, EC 1.14.14.19)
- 20alpha-Hydroxycholesterol + [Reduced NADPH---hemoprotein reductase] + Oxygen <=> 17alpha,20alpha-Dihydroxycholesterol + [Oxidized NADPH---hemoprotein reductase] + H2O (R04853, EC 1.14.14.19)
- 20alpha-Hydroxycholesterol + Oxygen + 2 Reduced adrenal ferredoxin + 2 H+ <=> 20alpha,22beta-Dihydroxycholesterol + H2O + 2 Oxidized adrenal ferredoxin (R04854, EC 1.14.15.6)
- 22(R)-Hydroxycholesterol + Oxygen + 2 Reduced adrenal ferredoxin + 2 H+ <=> 20alpha,22beta-Dihydroxycholesterol + H2O + 2 Oxidized adrenal ferredoxin (R04855, EC 1.14.15.6)
- Sulfatide + H2O <=> Galactosylceramide + Sulfate (R04856, EC 3.1.6.1, 3.1.6.8)
- 5-Ureido-4-imidazole carboxylate + H2O <=> 5-Amino-4-imidazole carboxylate + Ammonia + CO2 (R04857, EC 3.5.3.-)
- 3-Sulfinylpyruvate + H2O <=> Sulfite + Pyruvate (R04861)
- Isopenicillin N + Phenylacetyl-CoA + H2O <=> Penicillin G + L-2-Aminoadipate + CoA (R04868, EC 2.3.1.164)
- Biocytin + 2 Peptide <=> Holo-[carboxylase] + 2 H2O (R04869, EC 3.4.-.-)
- L-2-Aminoadipate + L-Valine + L-Cysteine + 3 ATP + H2O <=> delta-(L-2-Aminoadipyl)-L-cysteinyl-D-valine + 3 AMP + 3 Diphosphate (R04870, EC 6.3.2.26)
- delta-(L-2-Aminoadipyl)-L-cysteinyl-D-valine + Oxygen <=> Isopenicillin N + 2 H2O (R04872, EC 1.21.3.1)
- Hydantoin-5-propionate + H2O <=> N-Carbamyl-L-glutamate (R04875)
- Formylisoglutamine + H2O <=> Isoglutamine (R04879)
- 3,4-Dihydroxymandelaldehyde + NAD+ + H2O <=> 3,4-Dihydroxymandelate + NADH + H+ (R04882, EC 1.2.1.5)
- 3,4-Dihydroxymandelaldehyde + NADP+ + H2O <=> 3,4-Dihydroxymandelate + NADPH + H+ (R04883, EC 1.2.1.5)
- 2 5,6-Dihydroxyindole + Oxygen <=> 2 Indole-5,6-quinone + 2 H2O (R04884, EC 1.14.18.1)
- Indole-5,6-quinone + Oxygen <=> Eumelanin + H2O (R04886)
- 3-Methoxy-4-hydroxyphenylacetaldehyde + NAD+ + H2O <=> Homovanillate + NADH + H+ (R04888, EC 1.2.1.5)
- 3-Methoxy-4-hydroxyphenylacetaldehyde + NADP+ + H2O <=> Homovanillate + NADPH + H+ (R04889, EC 1.2.1.5)
- 3-Methoxytyramine + H2O + Oxygen <=> 3-Methoxy-4-hydroxyphenylacetaldehyde + Hydrogen peroxide + Ammonia (R04890, EC 1.4.3.4)
- 3-Methoxy-4-hydroxyphenylglycolaldehyde + NAD+ + H2O <=> 3-Methoxy-4-hydroxymandelate + NADH + H+ (R04891, EC 1.2.1.5)
- 3-Methoxy-4-hydroxyphenylglycolaldehyde + NADP+ + H2O <=> 3-Methoxy-4-hydroxymandelate + NADPH + H+ (R04892, EC 1.2.1.5)
- L-Normetanephrine + H2O + Oxygen <=> 3-Methoxy-4-hydroxyphenylglycolaldehyde + Ammonia + Hydrogen peroxide (R04893, EC 1.4.3.4)
- L-Metanephrine + H2O + Oxygen <=> 3-Methoxy-4-hydroxyphenylglycolaldehyde + Hydrogen peroxide + Methylamine (R04894, EC 1.4.3.4)
- 2-Hydroxyhepta-2,4-dienedioate + H2O <=> 4-Hydroxy-2-oxo-heptanedioate (R04895, EC 4.2.1.-)
- Eriodictyol + [Reduced NADPH---hemoprotein reductase] + Oxygen <=> Pentahydroxyflavanone + [Oxidized NADPH---hemoprotein reductase] + H2O (R04902, EC 1.14.14.81)
- 5-Hydroxyindoleacetaldehyde + NAD+ + H2O <=> 5-Hydroxyindoleacetate + H+ + NADH (R04903, EC 1.2.1.3)
- 5-Hydroxyindoleacetaldehyde + Oxygen + H2O <=> 5-Hydroxyindoleacetate + Hydrogen peroxide (R04904, EC 1.2.3.1)
- 5-Hydroxykynurenamine + H2O + Oxygen <=> 4,6-Dihydroxyquinoline + Ammonia + Hydrogen peroxide + H2O (R04908, EC 1.4.3.4)
- 5-Hydroxy-N-formylkynurenine + H2O <=> 5-Hydroxykynurenine + Formate (R04911, EC 3.5.1.9)
- 4-(2-Amino-5-hydroxyphenyl)-2,4-dioxobutanoate <=> 6-Hydroxykynurenate + H2O (R04914)
- 5-(2'-Formylethyl)-4,6-dihydroxypicolinate + NAD+ + H2O <=> 5-(2'-Carboxyethyl)-4,6-dihydroxypicolinate + NADH + H+ (R04916, EC 1.2.1.-)
- 5-(2'-Formylethyl)-4,6-dihydroxypicolinate + NADP+ + H2O <=> 5-(2'-Carboxyethyl)-4,6-dihydroxypicolinate + NADPH + H+ (R04917, EC 1.2.1.-)
- L-Selenocystathionine + H2O <=> L-Selenocysteine + Ammonia + 2-Oxobutanoate (R04930, EC 4.4.1.1)
- Pentosan + H2O <=> Pentosan + D-Xylose (R04937, EC 3.2.1.-)
- Pentosan + H2O <=> Pentosan + L-Arabinose (R04938, EC 3.2.1.-)
- L-Selenocystathionine + H2O <=> Selenohomocysteine + Ammonia + Pyruvate (R04941, EC 4.4.1.13)
- L-Serine + Selenohomocysteine <=> L-Selenocystathionine + H2O (R04942, EC 4.2.1.22)
- Cyanoglycoside + H2O <=> Cyanohydrin + D-Glucose (R04949, EC 3.2.1.21)
- R-S-Cysteinylglycine + H2O <=> S-Substituted L-cysteine + Glycine (R04951, EC 3.4.11.1, 3.4.11.2)
- (3R)-3-Hydroxyhexanoyl-[acyl-carrier protein] <=> trans-Hex-2-enoyl-[acp] + H2O (R04954, EC 2.3.1.85, 2.3.1.86)
- (3R)-3-Hydroxydodecanoyl-[acyl-carrier protein] <=> trans-Dodec-2-enoyl-[acp] + H2O (R04965, EC 2.3.1.85, 2.3.1.86)
- Cobyrinate + 1-Aminopropan-2-ol + 6 Ammonia <=> Cobinamide + 7 H2O (R04975)
- Bilirubin beta-diglucuronide + 2 H2O + 3 Reduced acceptor <=> D-Urobilinogen + 2 D-Glucuronate + 3 Acceptor (R04979, EC 3.2.1.31, 1.-.-.-)
- 2-Hexaprenylphenol + Oxygen + NADPH <=> 2-Hexaprenyl-6-hydroxyphenol + NADP+ + H2O (R04980, EC 1.14.13.-)
- 2-Octaprenylphenol + Oxygen + NADPH + H+ <=> 2-Octaprenyl-6-hydroxyphenol + NADP+ + H2O (R04987, EC 1.14.13.240)
- Methylimidazole acetaldehyde + NAD+ + H2O <=> Methylimidazoleacetic acid + NADH + H+ (R04996, EC 1.2.1.5)
- cis-beta-D-Glucosyl-2-hydroxycinnamate + H2O <=> cis-2-Hydroxycinnamate + D-Glucose (R04998, EC 3.2.1.21)
- cis-2-Hydroxycinnamate <=> Coumarin + H2O (R04999)
- Cyanidin + Succinate + CO2 + 2 H2O <=> Leucocyanidin + 2-Oxoglutarate + Oxygen + H+ (R05036, EC 1.14.20.4)
- Delphinidin + Succinate + CO2 + 2 H2O <=> Leucodelphinidin + 2-Oxoglutarate + Oxygen + H+ (R05037, EC 1.14.20.4)
- Formamidopyrimidine nucleoside triphosphate + H2O <=> 2,5-Diaminopyrimidine nucleoside triphosphate + Formate (R05046, EC 3.5.4.16)
- N-Succinyl-L-glutamate 5-semialdehyde + NAD+ + H2O <=> N-Succinyl-L-glutamate + NADH + H+ (R05049, EC 1.2.1.71)
- N4-Acetylaminobutanal + NAD+ + H2O <=> 4-Acetamidobutanoate + NADH + H+ (R05050, EC 1.2.1.3)
- L-erythro-4-Hydroxyglutamate + NADH + H+ <=> L-4-Hydroxyglutamate semialdehyde + NAD+ + H2O (R05051, EC 1.2.1.88)
- Leukotriene D4 + H2O <=> Leukotriene E4 + Glycine (R05055, EC 2.3.2.-)
- 2-Propylmalate + CoA <=> 2-Oxopentanoic acid + Acetyl-CoA + H2O (R05063, EC 4.1.3.-)
- (S)-3-Hydroxyisobutyryl-CoA + H2O <=> CoA + (S)-3-Hydroxyisobutyrate (R05064, EC 3.1.2.4)
- (R)-2,3-Dihydroxy-3-methylpentanoate <=> (S)-3-Methyl-2-oxopentanoic acid + H2O (R05070, EC 4.2.1.9)
- L-erythro-3-Methylmalyl-CoA <=> 2-Methylfumaryl-CoA + H2O (R05076, EC 4.2.1.148)
- Parapyruvate + Ammonia <=> 4-Hydroxy-4-methylglutamate + H2O (R05077)
- Parapyruvate <=> 4-Methylene-2-oxoglutarate + H2O (R05078, EC 4.2.1.-)
- 4-Methylene-2-oxoglutarate + Ammonia <=> 4-Methyl-L-glutamate + H2O (R05079)
- O-Phospho-4-hydroxy-L-threonine + H2O <=> 4-Hydroxy-L-threonine + Orthophosphate (R05086, EC 4.2.3.1)
- Adipate semialdehyde + NADP+ + H2O <=> Adipate + NADPH + H+ (R05099, EC 1.2.1.4, 1.2.1.63)
- Adipate semialdehyde <=> Cyclohexane-1,2-dione + H2O (R05100, EC 3.7.1.11)
- GA1 + H2O <=> GA2 + D-Galactose (R05112, EC 3.2.1.23)
- GT1b + N-Acetylneuraminate <=> GQ1 + H2O (R05115, EC 3.2.1.18)
- GT1b + H2O <=> GD1b + N-Acetylneuraminate (R05117, EC 3.2.1.18)
- Poly-beta-hydroxybutyrate + H2O <=> Poly[(R)-3-hydroxybutanoate]x + (R)-3-((R)-3-Hydroxybutanoyloxy)butanoate (R05118, EC 3.1.1.75)
- 3-Butyn-1-al + NAD+ + H2O <=> 3-Butynoate + NADH + H+ (R05119)
- 3-Butyn-1-al + PQQ + H2O <=> 3-Butynoate + PQQH2 (R05120)
- 2,5-Diamino-6-(5'-triphosphoryl-3',4'-trihydroxy-2'-oxopentyl)-amino-4-oxopyrimidine + 2 S-Adenosyl-L-methionine <=> 6-(3'-Triphosphoryl-1'-methylglyceryl)-7-methyl-7,8-dihydrobiopterin + 2 S-Adenosyl-L-homocysteine + H2O (R05122)
- Piperideine + Acetoacetyl-CoA + H2O <=> Pelletierine + CoA + CO2 (R05129)
- Arbutin 6-phosphate + H2O <=> Hydroquinone + beta-D-Glucose 6-phosphate (R05133, EC 3.2.1.86)
- Salicin 6-phosphate + H2O <=> Salicyl alcohol + beta-D-Glucose 6-phosphate (R05134, EC 3.2.1.86)
- 2',3'-Cyclic GMP + H2O <=> Guanosine 3'-phosphate (R05135, EC 3.1.4.16)
- Salicylaldehyde + Pyruvate <=> trans-o-Hydroxybenzylidenepyruvate + H2O (R05136, EC 4.1.2.45)
- 2-Hydroxy-2,4-pentadienoate + Acetate <=> 2-Hydroxy-6-keto-2,4-heptadienoate + H2O (R05138, EC 3.7.1.25)
- Celloheptaose + H2O <=> Cellohexaose + D-Glucose (R05141, EC 3.2.1.74)
- Cellohexaose + H2O <=> Cellopentaose + D-Glucose (R05142, EC 3.2.1.74)
- Gla protein + Vitamin K1 epoxide + H2O <=> Gla protein precursor + Phylloquinol + CO2 + Oxygen (R05144, EC 4.1.1.90)
- Isoquinoline + Acceptor + H2O <=> Isocarbostyril + Reduced acceptor (R05151, EC 1.3.99.16)
- Quinoline + Acceptor + H2O <=> 2(1H)-Quinolinone + Reduced acceptor (R05152, EC 1.3.99.17)
- 4-Hydroxyquinoline + Oxygen + NADH + H+ <=> Quinoline-3,4-diol + NAD+ + H2O (R05154, EC 1.14.13.62)
- Quinolin-2-ol + Oxygen + NADH + H+ <=> Quinolin-2,8-diol + NAD+ + H2O (R05158, EC 1.14.13.61)
- Lacto-N-tetraose + H2O <=> Lacto-N-biose + Lactose (R05166, EC 3.2.1.140)
- Phthalylamide + H2O <=> Phthalate + Amine (R05167, EC 3.5.1.79)
- N-Acetyl-D-galactosamine 6-phosphate + H2O <=> D-Galactosamine 6-phosphate + Acetate (R05168, EC 3.5.1.-)
- Methylenediurea + 2 H2O <=> N-(Hydroxymethyl)urea + CO2 + 2 Ammonia (R05169, EC 3.5.3.21)
- Methylenediurea + H2O <=> N-(Carboxyaminomethyl)urea + Ammonia (R05170, EC 3.5.1.141, 3.5.3.21)
- N-(Aminomethyl)urea + H2O <=> N-(Hydroxymethyl)urea + Ammonia (R05172, EC 3.5.1.141, 3.5.3.21)
- 16alpha-Hydroxypregnenolone <=> 16,17-Didehydropregnenolone + H2O (R05174, EC 4.2.1.98)
- 4-Quinolinecarboxylic acid + Acceptor + H2O <=> 2-Oxo-1,2-dihydroquinoline-4-carboxylate + Reduced acceptor (R05183, EC 1.3.99.19)
- 16 ATP + Nitrogen + 8 Reduced ferredoxin + 8 H+ + 16 H2O <=> 16 Orthophosphate + 16 ADP + 8 Oxidized ferredoxin + 2 Ammonia + Hydrogen (R05185, EC 1.18.6.1)
- 16 ATP + Nitrogen + 4 Reduced flavodoxin + 16 H2O <=> 16 Orthophosphate + 16 ADP + 4 Oxidized flavodoxin + 2 Ammonia + Hydrogen (R05186, EC 1.19.6.1)
- Acetyl-CoA + n Malonyl-CoA + 2n NADPH + 2n H+ <=> Long-chain fatty acid + n CO2 + 2n NADP+ + (n+1) CoA + n H2O (R05188, EC 2.3.1.85)
- Acyl-CoA + n Methylmalonyl-CoA + 2n NADPH + 2n H+ + Acyl-carrier protein <=> Multi-methyl-branched acyl-[acp] + (n+1) CoA + n CO2 + 2n NADP+ + n H2O (R05189, EC 2.3.1.111, 2.3.1.252)
- Acetyl-CoA + n Malonyl-CoA + 2n NADPH + 4n H+ <=> Long-chain acyl-CoA + n CoA + n CO2 + 2n NADP+ + n H2O (R05190, EC 2.3.1.86)
- Leukotriene E4 + L-Glutamate <=> Leukotriene F4 + H2O (R05207, EC 2.3.2.-)
- Diacylglycerol + H2O <=> 1-Acylglycerol + Carboxylate (R05209, EC 3.1.1.3, 3.1.1.79)
- (S)-Coclaurine + (R)-N-Methylcoclaurine + [Reduced NADPH---hemoprotein reductase] + Oxygen <=> 2'-Norberbamunine + [Oxidized NADPH---hemoprotein reductase] + 2 H2O (R05210, EC 1.14.19.66)
- 2 (R)-N-Methylcoclaurine + [Reduced NADPH---hemoprotein reductase] + Oxygen <=> Guattegaumerine + [Oxidized NADPH---hemoprotein reductase] + 2 H2O (R05215, EC 1.14.19.66)
- Precorrin 3A + Oxygen + NADH + H+ <=> Precorrin 3B + NAD+ + H2O (R05217, EC 1.14.13.83)
- Precorrin 6X + Acetate + S-Adenosyl-L-homocysteine <=> Precorrin 5 + S-Adenosyl-L-methionine + H2O (R05219, EC 2.1.1.152)
- Hydrogenobyrinate + 2 L-Glutamine + 2 ATP + 2 H2O <=> Hydrogenobyrinate a,c diamide + 2 Orthophosphate + 2 L-Glutamate + 2 ADP (R05224, EC 6.3.5.9)
- Adenosyl cobyrinate a,c diamide + 4 L-Glutamine + 4 ATP + 4 H2O <=> Adenosyl cobyrinate hexaamide + 4 L-Glutamate + 4 Orthophosphate + 4 ADP (R05225, EC 6.3.5.10)
- Adenosyl cobyrinate hexaamide + (R)-1-Aminopropan-2-ol <=> Adenosyl cobinamide + H2O (R05226, EC 3.5.1.90)
- Hydrogenobyrinate a,c diamide + Cobalt ion + ATP + H2O <=> Cob(II)yrinate a,c diamide + Orthophosphate + ADP + H+ (R05227, EC 6.6.1.2)
- Deacetylcephalosporin C + H2O + 2 Succinate + 2 CO2 <=> Penicillin N + 2 2-Oxoglutarate + 2 Oxygen (R05228)
- 4-Isopropylbenzaldehyde + NAD+ + H2O <=> p-Cumate + NADH + H+ (R05235, EC 1.2.1.29)
- cis,cis-4-Hydroxymuconic semialdehyde + NAD+ + H2O <=> 2-Maleylacetate + NADH + H+ (R05236, EC 1.2.1.61)
- trans-3-Chloroallyl aldehyde + H2O <=> trans-3-Chloroacrylic acid + 2 H+ (R05237, EC 1.2.1.3)
- cis-3-Chloroallyl aldehyde + H2O <=> cis-3-Chloroacrylic acid + 2 H+ (R05238, EC 1.2.1.3)
- Resorcinol + Oxygen + NADPH + H+ <=> Benzene-1,2,4-triol + NADP+ + H2O (R05249, EC 1.14.13.219)
- 1,2,3-Trihydroxybenzene + NADP+ + H2O <=> Resorcinol + Oxygen + NADPH + H+ (R05250)
- 2,2-Bis(4'-chlorophenyl)ethanol + H2O <=> Bis(4'-chlorophenyl)acetate + 4 H+ (R05251)
- 4-Chlorobenzoate <=> 4-Chlorobenzaldehyde + H2O (R05252, EC 1.2.-.-)
- p-Benzoquinone + Nitrite + NADP+ + H2O <=> 4-Nitrophenol + Oxygen + NADPH + H+ (R05258, EC 1.14.13.167)
- Parathion + [Reduced NADPH---hemoprotein reductase] + Oxygen <=> Paraoxon + [Oxidized NADPH---hemoprotein reductase] + Sulfur + H2O (R05259, EC 1.14.14.1)
- 4-Nitrocatechol + Oxygen + 3 H+ <=> Benzene-1,2,4-triol + Nitrite + H2O (R05265, EC 1.14.-.-)
- p-Cymene + Oxygen + 2 Reduced ferredoxin + 2 H+ <=> p-Cumic alcohol + 2 Oxidized ferredoxin + H2O (R05266, EC 1.14.15.25)
- 6-Deoxyerythronolide B + 2 Reduced ferredoxin + 2 H+ + Oxygen <=> Erythronolide B + 2 Oxidized ferredoxin + H2O (R05270, EC 1.14.15.35)
- 4-Sulfobenzaldehyde + NAD+ + H2O <=> 4-Sulfobenzoate + NADH + H+ (R05272, EC 1.2.1.62)
- Vanillate + NAD+ + H2O <=> 4-Hydroxy-3-methoxy-benzaldehyde + Oxygen + NADH + H+ (R05273, EC 1.2.3.9)
- Vanillate + Oxygen + NADH + H+ <=> 3,4-Dihydroxybenzoate + NAD+ + H2O + Formaldehyde (R05274, EC 1.14.13.82)
- Toluene-4-sulfonate + Oxygen + NADH + H+ <=> 4-Sulfobenzyl alcohol + NAD+ + H2O (R05281, EC 1.14.13.-)
- 1,2-Dichloroethane + H2O <=> 2-Chloroethanol + Hydrochloric acid (R05284, EC 3.8.1.5)
- Chloroacetaldehyde + NAD+ + H2O <=> Chloroacetic acid + NADH + H+ (R05286, EC 1.2.1.3)
- Chloroacetic acid + H2O <=> Glycolate + Hydrochloric acid (R05287, EC 3.8.1.2, 3.8.1.3)
- p-Xylene + Oxygen + 2 Reduced ferredoxin + 2 H+ <=> 4-Methylbenzyl alcohol + 2 Oxidized ferredoxin + H2O (R05288, EC 1.14.15.26)
- p-Tolualdehyde + NADP+ + H2O <=> Toluate + NADPH + H+ (R05289, EC 1.2.1.28, 1.2.1.7)
- 2-Hydroxy-5-methyl-cis,cis-muconic semialdehyde + H2O <=> Formate + (4E)-2-Oxohexenoic acid (R05296, EC 3.7.1.9)
- (4E)-2-Oxohexenoic acid + H2O <=> 4-Hydroxy-2-oxohexanoic acid (R05297, EC 4.2.1.80)
- Penicillin N + 2-Oxoglutarate + Oxygen <=> Deacetoxycephalosporin C + Succinate + CO2 + H2O (R05301, EC 1.14.20.1)
- 4-Hydroxybenzoyl-CoA + Reduced ferredoxin <=> Benzoyl-CoA + Oxidized ferredoxin + H2O (R05316, EC 1.1.7.1)
- Tetradecanoyl-CoA + NADH + Oxygen + H+ <=> (E)-11-Tetradecenoyl-CoA + NAD+ + 2 H2O (R05321)
- Tetradecanoyl-CoA + NADH + Oxygen + H+ <=> (Z)-11-Tetradecenoyl-CoA + NAD+ + 2 H2O (R05322)
- N-Methylputrescine + Oxygen + H2O <=> 4-Methylaminobutanal + Hydrogen peroxide + Ammonia (R05334, EC 1.4.3.22)
- 4-Methylaminobutanal <=> 1-Methylpyrrolinium + H2O (R05335)
- 4-Hydroxybutyryl-CoA <=> Vinylacetyl-CoA + H2O (R05337)
- beta-Carotene + 2 Reduced acceptor + 2 Oxygen <=> Echinenone + 2 Acceptor + 3 H2O (R05345, EC 1.14.99.63)
- Parathion + 3 Reduced acceptor <=> Aminoparathion + 3 Acceptor + 2 H2O (R05346)
- 2-Hydroxy-5-methyl-cis,cis-muconic semialdehyde + NAD+ + H2O <=> 2-Hydroxy-5-methyl-cis,cis-muconate + NADH + H+ (R05353, EC 1.2.1.85)
- epsilon-Caprolactam + H2O <=> 6-Aminohexanoate (R05356, EC 3.5.2.-)
- Guanidinoproclavaminic acid + H2O <=> Proclavaminic acid + Urea (R05357, EC 3.5.3.22)
- Acrylonitrile + 2 H2O <=> Acrylic acid + Ammonia (R05358, EC 3.5.5.7)
- 2-Hydroxy-6-oxo-6-(4'-chlorophenyl)-hexa-2,4-dienoate + H2O <=> 4-Chlorobenzoate + 2-Hydroxy-2,4-pentadienoate (R05359, EC 3.7.1.8)
- 2-Hydroxy-6-oxo-6-(2-hydroxyphenyl)-hexa-2,4-dienoate + H2O <=> Salicylate + 2-Hydroxy-2,4-pentadienoate (R05360, EC 3.7.1.-)
- 2-Hydroxy-6-oxo-6-(2-hydroxyphenoxy)-hexa-2,4-dienoate + H2O <=> 2-Hydroxymuconate + Catechol (R05361, EC 3.7.1.-)
- 2-Hydroxy-6-oxoocta-2,4,7-trienoate + H2O <=> 2-Hydroxy-2,4-pentadienoate + Acrylic acid (R05362, EC 3.7.1.9)
- 6-Oxo-2-hydroxy-7-(4'-chlorophenyl)-3,8,8-trichloroocta-2E,4E,7E-trienoate + H2O <=> 2-(4'-Chlorophenyl)-3,3-dichloropropenoate + 2-Hydroxy-3-chloropenta-2,4-dienoate (R05363, EC 3.7.1.-)
- 2-Hydroxy-6-oxo-7-methylocta-2,4-dienoate + H2O <=> 2-Methylpropanoate + 2-Hydroxy-2,4-pentadienoate (R05364, EC 3.7.1.-)
- 2-Hydroxy-6-oxo-(2'-aminophenyl)-hexa-2,4-dienoate + H2O <=> 2-Hydroxy-2,4-pentadienoate + Anthranilate (R05365, EC 3.7.1.13)
- 2-Hydroxy-6-oxo-octa-2,4-dienoate + H2O <=> 2-Hydroxy-2,4-pentadienoate + Propanoate (R05366, EC 3.7.1.-)
- trans-1,3-Dichloropropene + H2O <=> trans-3-Chloro-2-propene-1-ol + Hydrochloric acid (R05367, EC 3.8.1.5)
- cis-1,3-Dichloropropene + H2O <=> cis-3-Chloro-2-propene-1-ol + Hydrochloric acid (R05368, EC 3.8.1.5)
- 1,3,4,6-Tetrachloro-1,4-cyclohexadiene + H2O <=> 2,4,5-Trichloro-2,5-cyclohexadiene-1-ol + Hydrochloric acid (R05369, EC 3.8.1.5)
- 2,4,5-Trichloro-2,5-cyclohexadiene-1-ol + H2O <=> 2,5-Dichloro-2,5-cyclohexadiene-1,4-diol + Hydrochloric acid (R05370, EC 3.8.1.5)
- trans-3-Chloroacrylic acid + H2O <=> Hydrochloric acid + 3-Oxopropanoate (R05371, EC 3.8.1.-)
- cis-3-Chloroacrylic acid + H2O <=> Hydrochloric acid + 3-Oxopropanoate (R05372, EC 3.8.1.-)
- Acrylamide <=> Acrylonitrile + H2O (R05379, EC 4.2.1.84)
- Acetaldehyde <=> Acetylene + H2O (R05380, EC 4.2.1.112)
- Nitrobenzene + NADPH + H+ <=> Nitrosobenzene + NADP+ + H2O (R05401, EC 1.7.1.16)
- 2,6-Dichlorohydroquinone + Oxygen + H2O <=> 2-Chloromaleylacetate + Hydrochloric acid (R05408, EC 1.13.11.-)
- 2,4,5-Trichlorophenoxyacetic acid + Oxygen + NADH + H+ <=> 2,4,5-Trichlorophenol + Glyoxylate + NAD+ + H2O (R05418, EC 1.14.13.-)
- 4-Sulfolactone + H2O <=> HSO3- + 2-Maleylacetate + H+ (R05420, EC 3.1.1.92)
- Parathion + H2O <=> Diethylthiophosphoric acid + 4-Nitrophenol (R05421, EC 3.1.8.1)
- Fluorene + Oxygen + NADH + H+ <=> Fluoren-9-ol + NAD+ + H2O (R05422, EC 1.14.12.12, 1.14.12.-)
- Ethylbenzene + Oxygen + NADH + H+ <=> (S)-1-Phenylethanol + NAD+ + H2O (R05425, EC 1.14.12.12)
- (S)-1-Phenylethanol + Oxygen + NADH + H+ <=> Acetophenone + NAD+ + 2 H2O (R05426, EC 1.14.12.12)
- 4-Chlorophenol + Oxygen + NADPH + H+ <=> 4-Chlorocatechol + NADP+ + H2O (R05441, EC 1.14.13.20)
- o-Xylene + Oxygen + 2 Reduced ferredoxin + 2 H+ <=> 2-Methylbenzyl alcohol + 2 Oxidized ferredoxin + H2O (R05442, EC 1.14.15.26)
- m-Xylene + Oxygen + 2 Reduced ferredoxin + 2 H+ <=> 3-Methylbenzyl alcohol + 2 Oxidized ferredoxin + H2O (R05443, EC 1.14.15.26)
- Ethylene + Oxygen + NADH + H+ <=> Ethylene oxide + NAD+ + H2O (R05444, EC 1.14.13.69)
- 2,6-Dichlorohydroquinone + H2O <=> 6-Chlorobenzene-1,2,4-triol + Hydrochloric acid (R05445)
- 2,5-Dichlorohydroquinone + FADH2 + Oxygen <=> 5-Chloro-2-hydroxy-p-benzoquinone + FAD + H2O + Cl- (R05446, EC 1.14.14.-)
- 2,4,5-Trichlorophenol + FADH2 + Oxygen <=> 2,5-Dichloro-p-benzoquinone + FAD + H2O + Cl- (R05447, EC 1.14.14.-)
- 2,6-Dichlorophenol + Oxygen + NADH + H+ <=> 2,6-Dichlorohydroquinone + NAD+ + H2O (R05448, EC 1.14.13.-)
- 2,4,6-Trichlorophenol + FADH2 + Oxygen <=> 2,6-Dichloro-p-benzoquinone + FAD + H2O + Cl- (R05449, EC 1.14.14.173, 1.14.14.-)
- 2-Hydroxyphenylacetate + Oxygen + NADH + H+ <=> Homogentisate + NAD+ + H2O (R05450, EC 1.14.13.-)
- 2 ATP + Acetophenone + HCO3- + H2O + H+ <=> 2 ADP + 2 Orthophosphate + 3-Oxo-3-phenylpropanoate (R05453, EC 6.4.1.8)
- 2-Succinylbenzoate <=> Spirodilactone + H2O (R05454)
- 4-Hydroxy-6-methylpretetramide + NADPH + Oxygen + H+ <=> 4-Keto-anhydrotetracycline + NADP+ + H2O (R05462, EC 1.14.13.233)
- 6-Methylpretetramide + NADPH + Oxygen + H+ <=> 4-Hydroxy-6-methylpretetramide + NADP+ + H2O (R05463, EC 1.14.13.232)
- Proclavaminic acid + Oxygen + 2-Oxoglutarate <=> Dihydroclavaminic acid + CO2 + Succinate + H2O (R05468, EC 1.14.11.21)
- Dihydroclavaminic acid + Oxygen + 2-Oxoglutarate <=> Clavaminic acid + Succinate + CO2 + H2O (R05469, EC 1.14.11.21)
- 1-Chloro-2,2-bis(4'-chlorophenyl)ethane + H2O <=> 2,2-Bis(4'-chlorophenyl)ethanol + Hydrochloric acid (R05477)
- 2,2-Bis(4'-chlorophenyl)ethanol <=> unsym-Bis(4'-chlorophenyl)ethylene + H2O (R05478)
- Bis(4'-chlorophenyl)acetate <=> 2,2-Bis(4'-chlorophenyl)ethanol + H2O (R05481)
- Hydroquinone + Nitrite + 7 H+ + 6 e- <=> 4-Hydroxyaniline + 3 H2O (R05482)
- Aminoparathion + H2O <=> Diethylthiophosphoric acid + 4-Hydroxyaniline (R05485)
- Diethylthiophosphoric acid + H2O <=> Diethylphosphoric acid + Hydrogen sulfide (R05486)
- Phenylacetic acid + [Reduced NADPH---hemoprotein reductase] + Oxygen <=> 2-Hydroxyphenylacetate + [Oxidized NADPH---hemoprotein reductase] + H2O (R05487, EC 1.14.14.54)
- Styrene + FADH2 + Oxygen <=> (S)-2-Phenyloxirane + FAD + H2O (R05488, EC 1.14.14.11)
- Ethylbenzene + H2O <=> 1-Phenylethanol + 2 H+ (R05495, EC 1.17.-.-)
- Acetylene + Reduced ferredoxin + 2 H+ + ATP + H2O <=> Ethylene + Oxidized ferredoxin + ADP + Orthophosphate (R05496, EC 1.18.6.1)
- Protoanemonin + H2O <=> cis-Acetylacrylate (R05510, EC 3.1.1.45)
- cis-2-Chloro-4-carboxymethylenebut-2-en-1,4-olide + H2O <=> 2-Chloromaleylacetate (R05511, EC 3.1.1.45)
- dTDP-4-oxo-6-deoxy-D-glucose <=> dTDP-3,4-dioxo-2,6-dideoxy-D-glucose + H2O (R05518, EC 4.2.1.159)
- Erythromycin + Oxygen <=> Erythromycin E + H2O (R05519)
- Erythromycin B + NADPH + H+ + Oxygen <=> Erythromycin + NADP+ + H2O (R05521, EC 1.14.13.154)
- Erythromycin D + NADPH + H+ + Oxygen <=> Erythromycin C + NADP+ + H2O (R05522, EC 1.14.13.154)
- 2-Hydroxy-4-(1-oxo-1,3-dihydro-2H-inden-2-ylidene)-but-2-enoic acid + H2O <=> 2-Formyl-1-indanone + Pyruvate (R05538)
